A KEGG ortholog group

## Reactions catalysed
3D-3,5/4-Trihydroxycyclohexane-1,2-dione + H2O <=> 5-Deoxy-D-glucuronate (R08603)

## Pathways
Inositol phosphate metabolism (map00562)
Metabolic pathways (map01100)
Microbial metabolism in diverse environments (map01120)

## Functional classification
Enzymes > 3. Hydrolases > 3.7  Acting on carbon-carbon bonds > 3.7.1  In ketonic substances > 3.7.1.22  3D-(3,5/4)-trihydroxycyclohexane-1,2-dione acylhydrolase (ring-opening)

This ortholog is 3D-(3,5/4)-trihydroxycyclohexane-1,2-dione acylhydrolase (decyclizing).
KEGG ortholog K03336
Symbol: iolD
EC: 3.7.1.22

## Genes in model organisms
Bacillus subtilis subsp. subtilis 168: iolD

## Cross-references
RN: R08603
COG: COG0028

## References
Yoshida K et al. myo-Inositol catabolism in Bacillus subtilis. J Biol Chem 283:10415-24 (2008) doi:10.1074/jbc.M708043200
